A KEGG ortholog group

## Reactions catalysed
  Phenylacetic acid + [Reduced NADPH---hemoprotein reductase] + Oxygen <=> 2-Hydroxyphenylacetate + [Oxidized NADPH---hemoprotein reductase] + H2O (R05487)

## Pathways
  Phenylalanine metabolism (map00360)
  Styrene degradation (map00643)
  Metabolic pathways (map01100)
  Microbial metabolism in diverse environments (map01120)

## Functional classification
  KEGG Orthology (KO) > Brite Hierarchies > Protein families: metabolism > Cytochrome P450
  Enzymes > 1. Oxidoreductases > 1.14  Acting on paired donors, with incorporation or reduction of molecular oxygen > 1.14.14  With reduced flavin or flavoprotein as one donor, and incorporation of one atom of oxygen into the other donor > 1.14.14.54  this ortholog
  Cytochrome P450 > Cytochrome P450, fungi type > CYP504 family

Name of this ortholog: phenylacetate 2-hydroxylase
KEGG ortholog K10437
Symbol: PHAA, PHACA, CYP504A1
EC: 1.14.14.54

## Cross-references
  COG: COG2124
  GO: 0018631

## References
  Mingot JM et al. Disruption of phacA, an Aspergillus nidulans gene encoding a novel cytochrome P450 monooxygenase catalyzing phenylacetate 2-hydroxylation, results in penicillin overproduction. J Biol Chem 274:14545-50 (1999) doi:10.1074/jbc.274.21.14545
  Rodriguez-Saiz M et al. Reduced function of a phenylacetate-oxidizing cytochrome p450 caused strong genetic improvement in early phylogeny of penicillin-producing strains. J Bacteriol 183:5465-71 (2001) doi:10.1128/JB.183.19.5465-5471.2001
